6-deoxy-6-sulfo-D-glucopyranose aldose-ketose-isomerase
KEGG reaction R10765

[Equation]
6-Sulfo-beta-D-quinovose <=> 6-Deoxy-6-sulfo-D-fructose

[Compounds]
* 6-Deoxy-6-sulfo-D-fructose (C20830, C6H12O8S)
* 6-Sulfo-beta-D-quinovose (C22078, C6H12O8S)

[Substrate-product pairs]
* 6-Deoxy-6-sulfo-D-fructose / 6-Sulfo-beta-D-quinovose (RC00376)

[Pathways]
* Sulfoquinovose metabolism (map00566)

[Enzymes]
* sulfoquinovose isomerase (EC 5.3.1.31)

[Orthologs]
* sulfoquinovose isomerase (yihS, K18479): E. coli yihS
* sulfoquinovose isomerase (sqvD, K28652)

[Cross-references]
* RHEA: 40442
